Relations of Homo sapiens SNAP29 in PhosphoSitePlus, through Pathway Commons

SNAP29 has its phosphorylation controlled by NEK3 [PMID 27251275, 29454964].